aldehydo-D-mannuronate (cpd35811) in ModelSEED biochemistry

formula C6H9O7, charge -1, mass 193.133; SMILES O=C[C@@H](O)[C@@H](O)[C@H](O)[C@H](O)C(=O)[O-]; InChIKey IAJILQKETJEXLJ-MBMOQRBOSA-M

Synonyms: mannuronate

MetaCyc CPD-21250, Mannuronate; ChEBI 30624

Formed in:
- NAD + D-Mannonate <=> NADH + H+ + aldehydo-D-mannuronate (rxn48633)
- NADP + D-Mannonate <=> NADPH + H+ + aldehydo-D-mannuronate (rxn48634)